TNFRSF13C
Type: protein
Organism: Homo sapiens
Identifier: Q96RJ3
Protein name: Tumor necrosis factor receptor superfamily member 13C

Curated causal relations that act on it:
TNFSF13B (Tumor necrosis factor ligand superfamily member 13B) up-regulates the activity of TNFRSF13C by binding.
  Evidence (PMID 15851487; Homo sapiens, T-lymphocyte): Baff specifically binds baff receptor
  Evidence (PMID 15644327; Homo sapiens, B-lymphocyte): Baff interacts with baff receptor (baffr).